# COL15A1
Organism: Homo sapiens

Complexes listed under this subunit:
Collagen type XV trimer: COL15A1 x2 [ComplexPortal, PDB; PMID 17876790, 14755292, 1916105; PDB:3n3f]